GPX1 (Glutathione peroxidase 1, P07203), Homo sapiens
=====================================================

Lipid metabolism enzyme curated in SwissLipids (SLP:000001632). Curated reactions: 1.

- 2 glutathione + 1 (12S)-hydroperoxy-(5Z,8Z,10E,14Z)-eicosatetraenoate => 1 (12S)-hydroxy-(5Z,8Z,10E,14Z)-eicosatetraenoate + 1 glutathione disulfide + 1 H2O [RHEA:50709]